EC 3.4.13.22: D-Ala-D-Ala dipeptidase (BRENDA) (part 1 of 2)
Reaction: D-Ala-D-Ala + H2O = 2 D-Ala
Class: Hydrolases > Acting on peptide bonds (peptidases) > Dipeptidases
Synonyms: AAD, D-, D-dipeptidase, D-Ala-D-Ala amino dipeptidase, D-Ala-D-Ala dipeptidase, D-Ala-D-Ala dipeptidase VanX, D-Ala-D-Ala-dipeptidase, D-alanyl-D-alanine dipeptidase, M15.011, Vancomycin B-type resistance protein vanX, VanX, VanXY, VanXYc
BRENDA pathways: peptidoglycan biosynthesis
MetaCyc pathways: vancomycin resistance I; vancomycin resistance II

Protein in Enterococcus faecium: studied in [Wu 1995a, Bussiere 1998, Chang 2006, Crowder 2006, Matthews 2006, Jia 2012, Liu 2013]; vanX (Q06241) (i.e. Streptococcus faecium) [Wu 1995b]; recombinant enzyme, Zn2+-form [Golich 2004]; vanX (Q06241) (vanX (Q06241): expressed in Escherichai coli as MBP-fusion protein) [Hsieh 2006]; recombinant enzyme, Co2+-form [Breece 2005]
Reaction and mechanism in Enterococcus faecium: D-Ala-D-Ala + H2O = 2 D-Ala (active site structure, substrate binding and mechanism) [Bussiere 1998]
Natural substrates and products in Enterococcus faecium: D-Ala-D-Ala + H2O -> D-Ala + D-Ala (enzyme is essential for vancomycin resistance in Enterococcus faecium) [Wu 1995a, Wu 1995b]; substrate specificty, no activity with D-Ala-D-lactate [Wu 1995b]; D-Ala-D-Ala + H2O -> D-Ala + D-Ala [Bussiere 1998]
Substrates and products in Enterococcus faecium: D-Ala-D-Ala + H2O -> D-Ala + D-Ala [Wu 1995a, Wu 1995b, Golich 2004, Hsieh 2006, Breece 2005, Matthews 2006]; D-Ala-D-Phe + H2O -> D-Ala + D-Phe [Wu 1995b]; D-Ala-D-Ser + H2O -> D-Ala + D-Ser [Wu 1995b]; D-Ala-Gly + H2O -> D-Ala + Gly [Wu 1995b]; D-Ser-D-Ala + H2O -> D-Ser + D-Ala [Wu 1995b]; DL-Ala-DL-Asn + H2O -> DL-Ala + DL-Asn [Wu 1995b]; DL-Ala-DL-Ser + H2O -> DL-Ala + DL-Ser [Wu 1995b]; DL-Ala-DL-Val + H2O -> DL-Ala + DL-Val [Wu 1995b]; no substrate: L-Ala-4-nitroanilide [Golich 2004]; D-Leu-4-nitroanilide + H2O -> D-Leu + 4-nitroaniline (specific but catalytically inefficient substrate) [Hsieh 2006]; D-leucine-p-nitroanilide + H2O -> D-leucine + p-nitroaniline (substrate is discovered by construction of a library containing 35 L- and D-amino acid p-nitroanilides) [Hsieh 2006]; D/L-Ala-4-nitroanilide + H2O -> ? (slight hydrolysis for both isomers) [Hsieh 2006]; no substrate: L-Leu-4-nitroanilide [Hsieh 2006]; D-Ala-D-Ala + H2O -> 2 D-Ala (D-Ala-D-Ala hydrolysis with VanX is an exothermic and spontaneous reaction and has an approximative reaction rate with the imipenem hydrolysis with metallo-beta-lactamase ImiS in vitro. The values of activation free energy DELTAG are 87.140 , 88.413 , 89.611 , and 90.823 kJ per mol at 293.15, 298.15, 303.15, and 308.15 K, respectively, activation enthalpy DELTAH is 15.332 kJ per mol, activation entropy DELTAS is -245.02 J per mol and K, apparent activation energy E is 17.830 kJ per mol, and the reaction order is 1.5) [Liu 2013]
Metals and ions in Enterococcus faecium: Co2+ (1.2fold activation at 1 mM) [Wu 1995a]; Ni2+ (1.3fold activation at 1 mM) [Wu 1995a]; Co2+ (activates, optimal at 2 mM) [Wu 1995b]; Fe2+ (highly stimulating, optimal at 3 mM) [Wu 1995b]; effect of diverse metal ions on enzyme activity, overview [Wu 1995b]; Ni2+ (highly stimulating, optimal at 1 mM) [Wu 1995b]; Zn2+ (activates, optimal at 0.5 mM) [Wu 1995b]; Zn2+ (dependent on) [Bussiere 1998]; Zn2+ (0.75 equivalents per protein molecule) [Golich 2004]; Zn2+ [Hsieh 2006, Matthews 2006]; Co2+ (Co2+ is five-coordinate and has at least one solvent-derived ligand. About 0.7 equivalents per molecule) [Breece 2005]; no other metal ions than Co2+ or Zn2+ found [Breece 2005]; Zn2+ (may substitute for Co2+. About 0.7 equivalents per molecule) [Breece 2005]; Co2+ [Matthews 2006]
Inhibitors (-) in Enterococcus faecium: Cu2+ (96% inhibition at 1 mM) [Wu 1995a]; D-3-[(1-aminoethyl)phosphinyl]-D-2-methylpropionic acid (phosphinate analogue of the proposed tetrahedral intermediate of the hydrolysis reaction, slow binding) [Wu 1995a]; D-Ala-L-Ala [Wu 1995a]; L-Ala-D-Ala [Wu 1995a]; L-Ala-L-Ala [Wu 1995a]; Zn2+ (72% inhibition at 1 mM) [Wu 1995a]; D-Ala-D-lactate (very poor hydrolysis, blocking of the enzyme) [Wu 1995b]; Cu2+ [Bussiere 1998]; D-3-[(1-aminoethyl)phosphinyl]-D-2-methylpropionic acid (phosphinate analogue of the proposed tetrahedral intermediate of the hydrolysis reaction) [Bussiere 1998]; D-3-[(1-aminoethyl)phosphonyl]-D-2-methylpropionic acid (phosphonate analogue of the proposed tetrahedral intermediate of the hydrolysis reaction) [Bussiere 1998]; D-Ala-PSI[P(OOH)O]-D-Ala [Chang 2006]; D-Ala-PSI[P(OOH)O]-D-Phe [Chang 2006]; ([(1-aminoethyl)(hydroxy)phosphoryl]oxy)acetic acid (phosphonate dipeptide analogs of D-Ala-D-Ala) [Jia 2012]; 2-([(1-aminoethyl) (hydroxy) phosphoryl]oxy)propanoic acid (phosphonate dipeptide analogs of D-Ala-D-Ala) [Jia 2012]
Ki in Enterococcus faecium: inhibition kinetics, Ki is 0.0015 mM immediately after addition of the enzyme, but is then lowered to by a relatively slow isomerization step to a second complex to Ki = 0.00047 mM [Wu 1995a]; 58 mM for D-Ala-L-Ala (pH 8.0, 37°C) [Wu 1995a]; 98 mM for L-Ala-L-Ala (pH 8.0, 37°C) [Wu 1995a]; 225 mM for L-Ala-D-Ala (pH 8.0, 37°C) [Wu 1995a]; 242 mM for D-Ala-D-lactate (pH 7.0-9.0, 37°C) [Wu 1995b]; 0.00196 mM for D-Ala-PSI[P(OOH)O]-D-Phe (koff: 0.00231 sec-1, results reveals that both dipeptide phosphonates are slow-binding inhibitors of VanX. Moreover, in comparison with D-Ala(P,O)D-Ala phosphonate dipeptide, an additional aromatic interaction with the Phe79 residue in the active site of the enzyme may account for its higher affinity to VanX) [Chang 2006]; 0.0165 mM for D-Ala-PSI[P(OOH)O]-D-Ala (koff: 0.0180 sec-1, results reveals that both dipeptide phosphonates are slow-binding inhibitors of VanX) [Chang 2006]
IC50 in Enterococcus faecium: 0.48 mM for ([(1-aminoethyl)(hydroxy)phosphoryl]oxy)acetic acid (pH 8.0, 37°C) [Jia 2012]; 0.76 mM for 2-([(1-aminoethyl) (hydroxy) phosphoryl]oxy)propanoic acid (pH 8.0, 37°C) [Jia 2012]
KM in Enterococcus faecium: kinetics [Wu 1995a]; 1.37 mM for D-Ala-D-Ala (pH 8.0, 37°C) [Wu 1995a]; 1 mM for D-Ala-D-Ala (pH 7.0-9.0, 37°C) [Wu 1995b]; 1.2 mM for Co2+ (pH 7.0-9.0, 37°C) [Wu 1995b]; 1.7 mM for D-Ser-D-Ala (pH 7.0-9.0, 37°C) [Wu 1995b]; 2.8 mM for D-Ala-D-Ser (pH 7.0-9.0, 37°C) [Wu 1995b]; 0.109 mM for D-Ala-D-Ala (pH 8.0, 37°C) [Golich 2004]; 8.9 mM for D-leucine-p-nitroanilide [Hsieh 2006]; 8.9 mM for D-Leu-4-nitroanilide (pH 7.2, 37°C) [Hsieh 2006]; 0.1 mM for D-Ala-D-Ala (maltose-binding protein fusion enzyme, Co2+-form, pH 8.0, 37°C) [Breece 2005]; 0.109 mM for D-Ala-D-Ala (Zn2+-form, pH 8.0, 37°C) [Breece 2005]; 0.14 mM for D-Ala-D-Ala (Co2+-form, pH 8.0, 37°C) [Breece 2005]; 0.1 mM for D-Ala-D-Ala (experimentally determined value) [Matthews 2006]; 0.126 mM for D-Ala-D-Ala (theoretical value) [Matthews 2006]
kcat in Enterococcus faecium: 60 s-1 for D-Ala-D-Ala (pH 8.0, 37°C) [Wu 1995a]; 0.35 s-1 for D-Ser-D-Ala (pH 7.0-9.0, 37°C) [Wu 1995b]; 1.8 s-1 for D-Ala-D-Ser (pH 7.0-9.0, 37°C) [Wu 1995b]; 4.7 s-1 for D-Ala-D-Ala (pH 7.0-9.0, 37°C) [Wu 1995b]; 30 s-1 for Zn2+ (pH 7.0-9.0, 37°C) [Wu 1995b]; 69 s-1 for Co2+ (pH 7.0-9.0, 37°C) [Wu 1995b]; 156 s-1 for Fe2+ (pH 7.0-9.0, 37°C) [Wu 1995b]; 788 s-1 for Ni2+ (pH 7.0-9.0, 37°C) [Wu 1995b]; 156 s-1 for D-Ala-D-Ala (pH 8.0, 37°C) [Golich 2004]; 0.0102 s-1 for D-leucine-p-nitroanilide [Hsieh 2006]; 0.0102 s-1 for D-Leu-4-nitroanilide (pH 7.2, 37°C) [Hsieh 2006]; 94 s-1 for D-Ala-D-Ala (Co2+-form, pH 8.0, 37°C) [Breece 2005]; 110 s-1 for D-Ala-D-Ala (maltose-binding protein fusion enzyme, Co2+-form, pH 8.0, 37°C) [Breece 2005]; 156 s-1 for D-Ala-D-Ala (Zn2+-form, pH 8.0, 37°C) [Breece 2005]; 24 s-1 for D-Ala-D-Ala (theoretical value) [Matthews 2006]; 40 s-1 for D-Ala-D-Ala (experimentally determined value) [Matthews 2006]
Subunits in Enterococcus faecium: x * 24200, recombinant enzyme, SDS-PAGE [Wu 1995b]; monomer secondary structure [Bussiere 1998]; x * 23200, SDS-PAGE [Golich 2004]; dimer (exists as a dimer in solution but aggregates when at high concenctrations) [Crowder 2006]
Molecular weight in Enterococcus faecium: 24200 Da (x * 24200, recombinant enzyme, SDS-PAGE) [Wu 1995b]; 23200 Da (x * 23200, SDS-PAGE) [Golich 2004]; 23400 Da [Crowder 2006]
pH optimum in Enterococcus faecium: 8 (assay at) [Wu 1995a]; 7.2 (assay at) [Hsieh 2006]; 7.6 (stopped-flow kinetic) [Matthews 2006]
pH range in Enterococcus faecium: 7-9 [Wu 1995b]
Temperature optimum in Enterococcus faecium: 37 °C (assay at) [Wu 1995a, Hsieh 2006]; 2 °C (stopped-flow kinetic) [Matthews 2006]
Crystal structure in Enterococcus faecium: enzyme-D-Ala complex, enzyme-D-Ala-D-Ala complex, and enzyme in complex with phosphonate and phosphinate transition-state analogue inhibitors, complexsitting drops, 10 mg/ml protein, plus equal volume of precipitant solution: 0.25 M ammonium sulfate, 25% w/v polyethylene glycol monomethyl ester 5000, 0.1 M MES, 1 mM ZnCl2, X-ray diffraction at 2.1 A resolution structure determination and analysis [Bussiere 1998]; enzyme crystallizes as a linear homohexamer which is held together by electrostatic interactions and H-bonding, and each subunit binds one Zn2+. The active site if VanX is in a cavity of 150 A that can only accomodate small molecules which explains the narrow substrate specificity of the enzyme. The Zn2+ is coordinated in a destorted tetrahedral arrangement with the side chains of His116, His184, Asp123 and a solvent water [Crowder 2006]
Cloning in Enterococcus faecium: overexpression in Escherichia coli [Wu 1995a]; gene vanX, overexpression of the soluble enzyme in Escherichia coli [Wu 1995b]; expressed as a maltose-binding protein fusion protein in Escherichia coli [Hsieh 2006, Chang 2006]
Purification in Enterococcus faecium: recombinant from Escherichia coli, to homogeneity [Wu 1995a]; soluble recombinant enzyme from Escherichia coli, to homogeneity [Wu 1995b]; by an amylose affinity column and further separation by the DEAE ion exchange chromatography [Hsieh 2006, Chang 2006]
Application in Enterococcus faecium: medicine (enzyme may be a target for drug design to reverse clinical vancomycin resistance) [Wu 1995b]; medicine (key drug target in circumventing clinical vancomycin resistance) [Bussiere 1998]; analysis (although catalytically ineffecient, the VanX substrate D-leucine-p-nitroanilide is an alternative substrate for VanX because it can be monitored directly and assayed spectrophotometrically which facilitates the routine analysis of enzyme catalysis and the screening discovery of potential VanX inhibitors. In addition, it is with leucine in its D form that possible activities from other contaminated species (other than VanX) in Escherichia coli JM109 are greatly reduced. Moreover, D-leucine-p-nitroanilide needs essentially no sophisticated synthetic chemistry for preparation) [Hsieh 2006]; medicine (VanX is an excellent target for the generation of inhibitors) [Matthews 2006]
Names used in Enterococcus faecium: D-Ala-D-Ala-dipeptidase [Wu 1995a, Wu 1995b]; M15.011 (Merops-ID) [Wu 1995a, Wu 1995b, Bussiere 1998]; VanX [Wu 1995a, Wu 1995b, Bussiere 1998, Hsieh 2006, Chang 2006, Crowder 2006, Matthews 2006]; D-, D-dipeptidase [Wu 1995b]; Vancomycin B-type resistance protein vanX [Wu 1995b]; D-alanyl-D-alanine dipeptidase [Bussiere 1998]; D-Ala-D-Ala dipeptidase [Matthews 2006]

Protein in Enterococcus sp.: studied in [McCafferty 1997, Anissimova 2003]; purified recombinant enzyme overexpressed in Escherichia coli [Araoz 2000]
Reaction and mechanism in Enterococcus sp.: D-Ala-D-Ala + H2O = 2 D-Ala (reaction mechanism) [McCafferty 1997]
Natural substrates and products in Enterococcus sp.: D-Ala-D-Ala + H2O -> D-Ala + D-Ala [McCafferty 1997]; D-Ala-D-Ala + H2O -> D-Ala + D-Ala (enzyme is required for vancomycin resistance in enterococci) [Araoz 2000]
Substrates and products in Enterococcus sp.: D-Ala-D-Ala + H2O -> D-Ala + D-Ala [Araoz 2000]; (2S)-N-D-alanyl-2-(phenylthio)-glycine + H2O -> D-alanine + 2-(phenylthio)-glycine [Anissimova 2003]; D-Ala-D-Ala + H2O -> D-Ala [Anissimova 2003]
Metals and ions in Enterococcus sp.: Zn2+ (zinc binding residues H184, Asp123 and H116 in the active site, zinc content varies in mutant enzymes) [McCafferty 1997]
Inhibitors (-) in Enterococcus sp.: D-Ala-D-(2-difluorothio)glycine-OH (dipeptide-like mechanism-based inhibitor, cleavage of the substance results in formation of a highly reactive 4-thioquinone fluoromethide which covalently reacts with the enzyme resulting in irreversible inhibition, inhibition mechanism) [Araoz 2000]; D-Ala-D-Ala (competitive substrate) [Anissimova 2003]; D-alanyl-2-[[4-(difluoromethyl)phenyl]thio]-glycine (Kirr-value 22 microM, kinact-value 9.3/min) [Anissimova 2003]
Ki in Enterococcus sp.: 0.03 mM for D-Ala-D-(2-difluorothio)glycine-OH (pH 7.0, 37°C) [Araoz 2000]; 0.07 mM for D-Ala-D-Ala [Anissimova 2003]
KM in Enterococcus sp.: 1.8 mM for D-Ala-D-Ala (pH 8.0, 37°C, recombinant mutant C78S/C157S) [McCafferty 1997]; 2.1 mM for D-Ala-D-Ala (pH 8.0, 37°C, recombinant mutant H13A) [McCafferty 1997]; 2.4 mM for D-Ala-D-Ala (pH 8.0, 37°C, recombinant mutant H149A/H150A) [McCafferty 1997]; 2.5 mM for D-Ala-D-Ala (pH 8.0, 37°C, recombinant wild-type enzyme) [McCafferty 1997]; 3.7 mM for D-Ala-D-Ala (pH 8.0, 37°C, recombinant mutant D145A/E146A) [McCafferty 1997]; 0.11 mM for D-Ala-D-Ala (pH 7.0, 37°C) [Araoz 2000]; 0.11 mM for D-Ala-D-Ala [Anissimova 2003]; 0.83 mM for (2S)-N-D-alanyl-2-(phenylthio)-glycine [Anissimova 2003]
kcat in Enterococcus sp.: 0.64 s-1 for D-Ala-D-Ala (pH 8.0, 37°C, recombinant mutant C78S/C157S) [McCafferty 1997]; 9.1 s-1 for D-Ala-D-Ala (pH 8.0, 37°C, recombinant mutant H149A/H150A) [McCafferty 1997]; 20.2 s-1 for D-Ala-D-Ala (pH 8.0, 37°C, recombinant mutant D145A/E146A) [McCafferty 1997]; 54.1 s-1 for D-Ala-D-Ala (pH 8.0, 37°C, recombinant mutant C78S/C157S) [McCafferty 1997]; 83 s-1 for D-Ala-D-Ala (pH 8.0, 37°C, recombinant mutant H13A) [McCafferty 1997]; 125 s-1 for D-Ala-D-Ala (pH 8.0, 37°C, recombinant wild-type enzyme) [McCafferty 1997]; 41 s-1 for D-Ala-D-Ala (pH 7.0, 37°C) [Araoz 2000]; 44.3 s-1 for D-Ala-D-Ala [Anissimova 2003]; 76 s-1 for (2S)-N-D-alanyl-2-(phenylthio)-glycine [Anissimova 2003]; 460.1 s-1 for D-Ala-D-Ala [Anissimova 2003]
Specific activity in Enterococcus sp.: direct continuous UV-Vis spectrometric assay based on substrate D-Ala-alpha-(R)-phenylthio-glycine [Anissimova 2003]
Variants in Enterococcus sp.: C78S/C157S (site-directed mutagenesis, reduced activity) [McCafferty 1997]; D123A (site-directed mutagenesis, inactive, nearly no remaining Zn2+) [McCafferty 1997]; D145A/E146A (site-directed mutagenesis, 6fold lowered kcat compared to wild-type, 11% reduced zinc content compared to wild-type) [McCafferty 1997]; E181A (site-directed mutagenesis, inactive, 21.8% reduced zinc content compared to wild-type) [McCafferty 1997]; H116A (site-directed mutagenesis, inactive, 92.1% reduced zinc content compared to wild-type) [McCafferty 1997]; H116A/H184A (site-directed mutagenesis, inactive, 97.5% reduced zinc content compared to wild-type) [McCafferty 1997]; H13A (site-directed mutagenesis, activity equivalent to wild-type, 8.3% reduced zinc content compared to wild-type) [McCafferty 1997]; H149A (site-directed mutagenesis, equivalent to wild-type) [McCafferty 1997]; H149A/H150A (site-directed mutagenesis, 11fold lowered kcat, 14.9% reduced zinc content compared to wild-type) [McCafferty 1997]; H150A (site-directed mutagenesis, equivalent to wild-type) [McCafferty 1997]; H184A (site-directed mutagenesis, inactive, 99.08% reduced zinc content compared to wild-type) [McCafferty 1997]
pH optimum in Enterococcus sp.: 8 (assay at) [McCafferty 1997]; 7 (assay at) [Araoz 2000]
Temperature optimum in Enterococcus sp.: 37 °C (assay at) [McCafferty 1997, Araoz 2000]
Cloning in Enterococcus sp.: overexpression of wild-type and mutants as maltose-binding-protein fusion proteins [McCafferty 1997]
Names used in Enterococcus sp.: D-Ala-D-Ala dipeptidase VanX [McCafferty 1997]; M15.011 (Merops-ID) [McCafferty 1997, Araoz 2000]; VanX [McCafferty 1997, Araoz 2000]; D-Ala-D-Ala amino dipeptidase [Araoz 2000]

Protein in Enterococcus gallinarum: bifunctional enzyme with activities of EC 3.4.17.8 and 3.4.13.22 [Podmore 2002]
Substrates and products in Enterococcus gallinarum: D-Ala-D-Ala + H2O -> D-Ala + D-Ala [Podmore 2002]; D-Ala-D-Ser + H2O -> D-Ala + D-Ser [Podmore 2002]
Inhibitors (-) in Enterococcus gallinarum: Ni2+ (3.3 mM, no residual activity) [Podmore 2002]; Zn2+ (1.3 mM, 50% inhibition) [Podmore 2002]
KM in Enterococcus gallinarum: 2.5 mM for D-Ala-D-Ala (mutant D59S, pH 7.5, 37°C) [Podmore 2002]; 3.6 mM for D-Ala-D-Ala (wild-type, pH 7.5, 37°C) [Podmore 2002]; 9 mM for D-Ala-D-Ala (mutant D59A, pH 7.5, 37°C) [Podmore 2002]; 15.5 mM for D-Ala-D-Ser (wild-type, pH 7.5, 37°C) [Podmore 2002]
kcat in Enterococcus gallinarum: 0.35 s-1 for D-Ala-D-Ser (wild-type, pH 7.5, 37°C) [Podmore 2002]; 0.8 s-1 for D-Ala-D-Ala (mutant D59A, pH 7.5, 37°C) [Podmore 2002]; 1.4 s-1 for D-Ala-D-Ala (mutant D59S, pH 7.5, 37°C) [Podmore 2002]; 2.5 s-1 for D-Ala-D-Ala (wild-type, pH 7.5, 37°C) [Podmore 2002]
Variants in Enterococcus gallinarum: D59A (73% decrease in ratio kcat/KM for D-Ala-D-Ala substrate) [Podmore 2002]; D59S (50% increase in ratio kcat/KM for D-Ala-D-Ala substrate) [Podmore 2002]
Names used in Enterococcus gallinarum: VanXYc [Podmore 2002]

Protein in Enterococcus faecalis: vanXYC (Q9JN36) [Meziane-Cherif 2014]; studied in [Lv 2019]
Substrates and products in Enterococcus faecalis: bifunctional enzyme catalyzing the reactions of D-Ala-D-Ala-carboxypeptidase EC 3.4.16.4 and D-Ala-D-Ala-dipeptidase EC 3.4.13.22 [Meziane-Cherif 2014]; D-Ala-D-Ala + H2O -> 2 D-Ala [Lv 2019]
Inhibitors (-) in Enterococcus faecalis: D-cysteine [Lv 2019]
Ki in Enterococcus faecalis: 0.0188 mM for D-cysteine (pH 8.0, 37°C) [Lv 2019]
IC50 in Enterococcus faecalis: 0.0298 mM for D-cysteine (pH 8.0, 37°C) [Lv 2019]
KM in Enterococcus faecalis: 0.1 mM for D-Ala-D-Ala (pH 8.0, 37°C) [Lv 2019]
kcat in Enterococcus faecalis: 11.5 s-1 for D-Ala-D-Ala (pH 8.0, 37°C) [Lv 2019]
Crystal structure in Enterococcus faecalis: crystal structures of VanXY mutant D59S and VanXY wild-type in apo and transition state analog-bound forms and of the mutant in complex with the D-Ala-D-Ala substrate and D-Ala product. Structural and biochemical analysis identifies the molecular determinants of VanXY dual specificity acting on dipeptide D-Ala-D-Ala or pentapeptide UDP-MurNac-L-Ala-D-Glu-L-Lys-D-Ala-D-Ala, respectively. VanXY residues 110-115 form a mobile cap over the catalytic site, whose flexibility is involved in the switch between di- and pentapeptide hydrolysis. VanY pentapeptidases lack this element, which promotes binding of the penta- rather than that of the dipeptide [Meziane-Cherif 2014]
Cloning in Enterococcus faecalis: expression in Escherichia coli and clinical strain VRE [Lv 2019]
Application in Enterococcus faecalis: analysis (continuous assay of VanX in vitro and in vivo from hydrolysis of D-Ala-D-Ala, based on the heat-rate changes measured with isothermal titration calorimetry) [Lv 2019]
Names used in Enterococcus faecalis: VanXY [Meziane-Cherif 2014]; VanX [Lv 2019]

Protein in Streptomyces coelicolor: vanX (Q9XAK6) (strain M130) [Tan 2002]; studied in [Van Der Aart 2016]
Natural substrates and products in Streptomyces coelicolor: D-Ala-D-Ala + H2O -> D-Ala + D-Ala [Tan 2002]
Substrates and products in Streptomyces coelicolor: D-Ala-D-Ala + H2O -> D-Ala + D-Ala (enzyme is required for vancomycin resistance) [Tan 2002]
Specific activity in Streptomyces coelicolor: 10.6 µmol/min/mg (recombinant enzyme) [Tan 2002]
Function in Streptomyces coelicolor: physiological function (exogenous D-Ala competes with D-Lac as a substrate for ligase VanA and reduces vancomycin resistance. The effect is augmented by several orders of magnitude in the absence of the D-Ala-D-Ala peptidase VanX. High concentrations of D-Ala lead to the production of a significant amount of wild-type cell wall precursors, while vanX-null mutants produce primarily wild-type precursors. This enhances the efficacy of vancomycin in the vancomycin-resistant model organism Streptomyces coelicolor, and the susceptibility of vancomycin-resistant clinical isolates of Enterococcus faecium increases by up to 100fold. The enhanced vancomycin sensitivity of Streptomyces coelicolor cells correlates directly to increased binding of the antibiotic to the cell wall) [Van Der Aart 2016]
Subunits in Streptomyces coelicolor: x * 22700, recombinant enzyme, SDS-PAGE [Tan 2002]
Molecular weight in Streptomyces coelicolor: 22700 Da (x * 22700, recombinant enzyme, SDS-PAGE) [Tan 2002]
Cloning in Streptomyces coelicolor: gene vanX, genomic organization, functional expression of the soluble enzyme in Escherichia coli BL21(DE3) [Tan 2002]
Names used in Streptomyces coelicolor: D-alanyl-D-alanine dipeptidase [Tan 2002]; M15.011 (Merops-ID) [Tan 2002]; VanX [Tan 2002]

Protein in Lactiplantibacillus plantarum: studied in [Deghorain 2007]
Substrates and products in Lactiplantibacillus plantarum: D-Ala-D-Ala + H2O -> D-Ala + D-Ala [Deghorain 2007]
Metals and ions in Lactiplantibacillus plantarum: Zn2+ [Deghorain 2007]
Specific activity in Lactiplantibacillus plantarum: no detectable activity in aad knockout mutant (MD119) [Deghorain 2007]; 0.0015 µmol/min/mg (in strain overexpressing aad (NZ7100(pGIM023)), in the absence of 15 mM ZnCl2) [Deghorain 2007]; 0.0019 µmol/min/mg (wild type strain NZ7100 , in the presence of 15 mM ZnCl2) [Deghorain 2007]; 0.3872 µmol/min/mg (in strain overexpressing aad (NZ7100(pGIM023)), in the presence of 15 mM ZnCl2) [Deghorain 2007]
Variants in Lactiplantibacillus plantarum: an aad knockout mutant (MD119) is constructed in NZ7100 using a two-step homologous recombination procedure. Aad inactivation results in the stable replacement of the aad open reading frame (encoding 180 amino acid residues out of 185) by an erythromycin resistance cassette [Deghorain 2007]
pH optimum in Lactiplantibacillus plantarum: 7 (assay at) [Deghorain 2007]
Cloning in Lactiplantibacillus plantarum: overexpression is achieved by cloning aad under the control of the nisin-inducible promoter PnisA from Lactococcus lactis. The resulting plasmid (pGIM023) is introduced into Lactobacillus plantarum strain NZ7100, a WCFS1 derivative carrying the nisR and nisK regulatory genes required for nisin induction [Deghorain 2007]
Names used in Lactiplantibacillus plantarum: AAD [Deghorain 2007]

Protein in Escherichia coli: studied in [Kamioka 2013, Sohya 2014]
Application in Escherichia coli: synthesis (novel cell breakage method based on VanX. The D-Ala-D-Ala dipeptidase encoded in a vancomycin-resistant VanA gene cluster, exhibits a strong cell lysis activity when expressed in isolation in Escherichia coli. Coexpression of VanX with the target protein causes cell autolysis and release of the cellular content into the culture medium. Application of this strategy for two model proteins, a green fluorescent protein variant and Gaussia luciferase, and optimization of the autolysis conditions and coexpression vectors shows that the fluorescence activity of green fluorescent protein variant collected from the medium is identical to that of green fluorescent protein variant purified by conventional methods. Cell breakage by VanX-mediated autolysis is very simple to implement and will efficiently complement traditional methods) [Kamioka 2013]; synthesis (strong bacteriolysis occurrs when isolated VanX is expressed in Escherichia coli at temperatures lower than 30°C. No cell lysis is observed when VanX is expressed, even in large quantities, in the cell inclusion bodies at 37°C, suggesting that a natively folded VanX is required for lysis. In addition, VanX mutants with suppressed dipeptidase activity do not lyse Escherichia coli cells, confirming that bacteriolysis originates from the dipeptidase activity of VanX. There are also shape changes in Escherichia coli cells undergoing VanX-mediated lysis, these changes may be classified into three classes: bursting, deformation, and leaking fluid) [Sohya 2014]
Names used in Escherichia coli: VanX [Kamioka 2013]

Protein in Mycobacteroides abscessus: MAB_1843 (B1MNM5) [Lee 2016]
Function in Mycobacteroides abscessus: physiological function (Mycobacterium abscessus is an pulmonary pathogen in humans. The enzyme induces dendritic maturation via toll-like receptor 4 and its downstream signaling pathways, such as the mitogen-activated protein kinase and nuclear factor kappa B pathways. Enzyme-treated dendritic cells stimulate the proliferation of T cells and promote Th1 polarization) [Lee 2016]
Application in Mycobacteroides abscessus: medicine (Mycobacterium abscessus is an pulmonary pathogen in humans. The enzyme induces dendritic maturation via toll-like receptor 4 and its downstream signaling pathways, such as the mitogen-activated protein kinase and nuclear factor kappa B pathways. Enzyme-treated dendritic cells stimulate the proliferation of T cells and promote Th1 polarization) [Lee 2016]
Names used in Mycobacteroides abscessus: MAB1843 [Lee 2016]

Protein in Streptomyces coelicolor A3(2): vanX (Q9XAK6) (strain M130) [Tan 2002]
Natural substrates and products in Streptomyces coelicolor A3(2): D-Ala-D-Ala + H2O -> D-Ala + D-Ala [Tan 2002]
Substrates and products in Streptomyces coelicolor A3(2): D-Ala-D-Ala + H2O -> D-Ala + D-Ala (enzyme is required for vancomycin resistance) [Tan 2002]

References:
[Wu 1995a] Wu, Z.; Walsh, C.T. Phosphinate analogs of D-, D-dipeptides: slow-binding inhibition and proteolysis protection of VanX, a D-, D-dipeptidase required for vancomycin resistance in Enterococcus faecium (1995), Proc. Natl. Acad. Sci. USA, 92, 11603-11607.
[Wu 1995b] Wu, Z.; Wright, G.D.; Walsh, C.T. Overexpression, purification, and characterization of VanX, a D-, D-dipeptidase which is essential for vancomycin resistance in Enterococcus faecium BM4147 (1995), Biochemistry, 34, 2455-2463.
[McCafferty 1997] McCafferty, D.G.; Lessard, I.A.; Walsh, C.T. Mutational analysis of potential zinc-binding residues in the active site of the enterococcal D-Ala-D-Ala dipeptidase VanX (1997), Biochemistry, 36, 10498-10505.
[Araoz 2000] Araoz, R.; Anhalt, E.; Rene, L.; Badet-Denisot, M.A.; Courvalin, P.; Badet, B. Mechanism-based inactivation of VanX, a D-alanyl-D-alanine dipeptidase necessary for vancomycin resistance (2000), Biochemistry, 39, 15971-15979.
[Bussiere 1998] Bussiere, D.E.; Pratt, S.D.; Katz, L.; Severin, J.M.; Holzman, T.; Park, C.H. The structure of VanX reveals a novel amino-dipeptidase involved in mediating transposon-based vancomycin resistance (1998), Mol. Cell, 2, 75-84.
[Tan 2002] Tan, A.L.; Loke, P.; Sim, T.S. Molecular cloning and functional characterisation of VanX, a D-alanyl-D-alanine dipeptidase from Streptomyces coelicolor A3(2) (2002), Res. Microbiol., 153, 27-32.
[Golich 2004] Golich, F.C.; Sigdel, T.; Breece, R.M.; Detar, L.; Herron, L.R.; Crowder, M.W. L-Alanine-p-nitroanilide is not a substrate for VanX (2004), Anal. Biochem., 331, 398-400.
[Hsieh 2006] Hsieh, M.L.; Tseng, M.J.; Tseng, M.C.; Chu, Y.H. Identification of a new chromophoric substrate in the library of amino acid p-nitroanilides for continuous assay of VanX, a D,D-dipeptidase essential for vancomycin resistance (2006), Anal. Biochem., 354, 104-110.
[Podmore 2002] Podmore, A.H.B.; Reynolds, P.E. Purification and characterization of VanXYc, a D,D-dipeptidase/D,D-carboxypeptidase in vancomycin-resisitant Enterococcus gallinarium BM4174 (2002), Eur. J. Biochem., 269, 2740-2746.
[Breece 2005] Breece, R.M.; Costello, A.; Bennett, B.; Sigdel, T.K.; Matthews, M.L.; Tierney, D.L.; Crowder, M.W. A five-coordinate metal center in Co(II)-substituted VanX (2005), J. Biol. Chem., 280, 11074-11081.
[Anissimova 2003] Anissimova, M.; Yaouancq, L.; Noor, F.; Badet-Denisot, M.; Badet, B. New chromogenic dipeptide substrate for continuous assay of the D-alanyl-D-alanine dipeptidase VanX required for high-level vancomycin resistance. [Erratum to document cited in CA140:089710] (2003), J. Pept. Res., 62, 186.
[Chang 2006] Chang, Y.P.; Tseng, M.J.; Chu, Y.H. Using surface plasmon resonance to directly measure slow binding of low-molecular mass inhibitors to a VanX chip (2006), Anal. Biochem., 359, 63-71.
[Crowder 2006] Crowder, M.W. Combating vancomycin resistance in bacteria: targeting the D-ala-D-ala dipeptidase VanX (2006), Infect. Disord. Drug Targets, 6, 147-158.
[Matthews 2006] Matthews, M.L.; Periyannan, G.; Hajdin, C.; Sidgel, T.K.; Bennett, B.; Crowder, M.W. Probing the reaction mechanism of the D-ala-D-ala dipeptidase, VanX, by using stopped-flow kinetic and rapid-freeze quench EPR studies on the Co(II)-substituted enzyme (2006), J. Am. Chem. Soc., 128, 13050-13051.
[Deghorain 2007] Deghorain, M.; Goffin, P.; Fontaine, L.; Mainardi, J.L.; Daniel, R.; Errington, J.; Hallet, B.; Hols, P. Selectivity for D-lactate incorporation into the peptidoglycan precursors of Lactobacillus plantarum: role of Aad, a VanX-like D-alanyl-D-alanine dipeptidase (2007), J. Bacteriol., 189, 4332-4337.
[Kamioka 2013] Kamioka, T.; Sohya, S.; Wu, N.; Maki, T.; Matsuda, T.; Ikegami, T.; Nakamura, H.; Kuroda, Y. Extraction of recombinant protein from Escherichia coli by using a novel cell autolysis activity of VanX (2013), Anal. Biochem., 439, 212-217.
[Jia 2012] Jia, C.; Yang, K.; Liu, C.; Feng, L.; Xiao, J.; Zhou, L.; Zhang, Y. Synthesis, characterization and activity of new phosphonate dipeptides as potential inhibitors of VanX (2012), Bioorg. Med. Chem. Lett., 22, 482-484.
[Sohya 2014] Sohya, S.; Kamioka, T.; Fujita, C.; Maki, T.; Ohta, Y.; Kuroda, Y. Biochemical and biophysical characterization of an unexpected bacteriolytic activity of VanX, a member of the vancomycin-resistance vanA gene cluster (2014), J. Biol. Chem., 289, 35686-35694.
[Liu 2013] Liu, C.; Zhao, X.; Yang, K.; Xu, K.; Zhai, L.; Yang, X.; Gao, H. Exploring antibiotic resistance based on enzyme hydrolysis by microcalorimetry: Part IV. Determination of thermokinetic parameters of D-Ala-D-Ala hydrolysis with dipeptidase VanX (2013), J. Therm. Anal. Calorim., 111, 1663-1667.
[Meziane-Cherif 2014] Meziane-Cherif, D.; Stogios, P.J.; Evdokimova, E.; Savchenko, A.; Courvalin, P. Structural basis for the evolution of vancomycin resistance D,D-peptidases (2014), Proc. Natl. Acad. Sci. USA, 111, 5872-5877.
[Van Der Aart 2016] Van Der Aart, L.; Lemmens, N.; Van Wamel, W.; Van Wezel, G. Substrate inhibition of VanA by D-alanine reduces vancomycin resistance in a VanX-dependent manner (2016), Antimicrob. Agents Chemother., 60, 4930-4939 .
[Lv 2019] Lv, M.; Zhang, Y.J.; Zhou, F.; Ge, Y.; Zhao, M.H.; Liu, Y.; Yang, K.W. Real-time monitoring of D-Ala-D-Ala dipeptidase activity of VanX in living bacteria by isothermal titration calorimetry (2019), Anal. Biochem., 578, 29-35 .
[Lee 2016] Lee, S.J.; Jang, J.H.; Yoon, G.Y.; Kang, D.R.; Park, H.J.; Shin, S.J.; Han, H.D.; Kang, T.H.; Park, W.S.; Yoon, Y.K.; Soh, B.Y.; Jung, I.D.; Park, Y.M. Mycobacterium abscessus D-alanyl-D-alanine dipeptidase induces the maturation of dendritic cells and promotes Th1-biased immunity (2016), BMB Rep., 49, 554-559 .